A glycan

## Properties
* Mass: 504.4
* Composition: (Fruf)1 (Gal)1 (Glc)1

## Reactions
* Sucrose + UDP-D-galactose <=> this glycan + UDP (R06130, EC 2.4.1.167)

The glycan described above: Planteose
KEGG glycan G09080
Also called: (Fruf)1 (Gal)1 (Glc)1

## Comment
* Same as: C03848

## Cross-references
* CCSD
* GlyTouCan: G56466FI
